MNXR120570: reaction in the MetaNetX namespace

Reaction: (-)-indolactam V (MNXM1100777) + 2 an oxidized ferredoxin [iron-sulfur] cluster (MNXM178) + 2 H2O (WATER) = N-methyl-L-valyl-L-tryptophanol (MNXM1100817) + 2 a reduced ferredoxin [iron-sulfur] cluster (MNXM169) + H(+) (MNXM1) + O2 (MNXM735438)
Mass and charge balanced.
Compounds:
- (-)-indolactam V (MNXM1100777; chebi:192686), C17H23N3O2, charge 0, SMILES CC(C)[C@H]1C(=O)N[C@H](CO)CC2=CNC3=CC=CC(=C23)N1C
- an oxidized ferredoxin [iron-sulfur] cluster (MNXM178; metacycM:Oxidized-ferredoxins), Fe2S2*8, charge 2, SMILES [*][*][Fe+3]1([*][*])[S-2][Fe+3]([*][*])([*][*])[S-2]1
- H2O (WATER; mnx:WATER), H2O, charge 0, SMILES [H]O[H]
- N-methyl-L-valyl-L-tryptophanol (MNXM1100817; chebi:192685), C17H26N3O2, charge 1, SMILES C[NH2+][C@H](C(=O)N[C@H](CO)CC1=CNC2=CC=CC=C12)C(C)C
- a reduced ferredoxin [iron-sulfur] cluster (MNXM169; metacycM:Reduced-ferredoxins), Fe2S2*8, charge 1, SMILES [*][*][Fe+2]1([*][*])[S-2][Fe+3]([*][*])([*][*])[S-2]1
- H(+) (MNXM1; mnx:PROTON), H, charge 1, SMILES [H+]
- O2 (MNXM735438; chebi:15379), O2, charge 0, SMILES O=O
EC numbers: 1.14.19

The same reaction in each source database:
- MetaCyc RXN-17003: N-methyl-L-valyl-L-tryptophanol + dioxygen + 2 a reduced ferredoxin [iron-sulfur] cluster + 2 H+ => (-)-indolactam V + 2 H2O + 2 an oxidized ferredoxin [iron-sulfur] cluster
